A KEGG ortholog group

Pathways
* Ribosome (map03010)
* Coronavirus disease - COVID-19 (map05171)

Functional classification
* KEGG Orthology (KO) > Brite Hierarchies > Protein families: genetic information processing > Ribosome
* Ribosome > Ribosomal proteins > Eukaryotes > Large subunit
* Ribosome > Ribosomal proteins > Archaea > Large subunit
* Ribosomal proteins [br01610.html] > Ribosomal proteins in prokaryotes and eukaryotes

Name of this ortholog: large subunit ribosomal protein L34e
KEGG ortholog K02915
Symbol: RP-L34e, RPL34

Genes in model organisms
* Homo sapiens (human): RPL34
* Mus musculus (house mouse): Rpl34-ps1, Rpl34
* Drosophila melanogaster (fruit fly): RpL34a, RpL34b
* Caenorhabditis elegans (nematode): rpl-34
* Saccharomyces cerevisiae (budding yeast): RPL34A, RPL34B
* Arabidopsis thaliana (thale cress): AT1G26880, RPL34, AT3G28900
* Rattus norvegicus (rat): Rpl34l2, Rpl34l1, Rpl34
* Danio rerio (zebrafish): rpl34
* Schizosaccharomyces pombe (fission yeast): rpl3402, rpl3401
* Oryza sativa japonica (Japanese rice): 4344696, 4345669, 9267671

Cross-references
* COG: COG2174
* GO: 0022625

References
* Niu LL and Fallon AM. The ribosomal protein L34 gene from the mosquito, Aedes albopictus: exon-intron organization, copy number, and potential regulatory elements. Insect Biochem Mol Biol 29:1105-17 (1999) doi:10.1016/S0965-1748(99)00090-9
